Pathway figure: Synthetic pathway for 1
Paper: A Pt(IV) Prodrug Combining Chlorambucil and Cisplatin: A Dual-Acting Weapon for Targeting DNA in Cancer Cells. Diego Montagner, et al. Int J Mol Sci. 2018 Dec;19(12):3775. PMC6321036, S2
